Reaction: Sm (D18:0/25:0), Sphingomyelin (MNXM744901) [side 1] = Sm (D18:0/25:0), Sphingomyelin (MNXM744901) [side 2]
Mass and charge balanced. Transport between compartments.

The same reaction in each source database:
- BiGG: Sm (D18:0/25:0), Sphingomyelin [model boundary] = Sm (D18:0/25:0), Sphingomyelin [extracellular]
- BiGG: Sm (D18:0/25:0), Sphingomyelin [extracellular] = Sm (D18:0/25:0), Sphingomyelin [cytosol]
- VMH: Sm (D18:0/25:0), Sphingomyelin [cytosol] => Sm (D18:0/25:0), Sphingomyelin [extracellular]
- VMH: Sm (D18:0/25:0), Sphingomyelin [extracellular] => Sm (D18:0/25:0), Sphingomyelin [cytosol]

Names: Exchange of Sphingomyelin (D18:0/25:0); Transport of Sphingomyelin (D18:0/25:0)

Source identifiers: BiGG EX_sphmyln1825_hs_e, BiGG SPHMYLN1825_hs_SECt, VMH SPHMYLN1825_hs_SECt, VMH SPHMYLN1825_hs_t1
MetaNetX MNXR157116
